NDUFB5: pathway-derived functional interactions
Reactome functional interaction network. Organism: Homo sapiens.

- NDUFB5 is acted on by [activation] COQ10A, COQ10B, DMAC1, DMAC2, LYRM2, NDUFAF8, PYURF.
- NDUFB5 is functionally linked, without direction, to [same complex, shared input] ACAD9, COA1, ECSIT, MT-ND1, MT-ND2, MT-ND3, MT-ND4, MT-ND5, MT-ND6, NDUFA12, NDUFA9, NDUFAF1, NDUFAF2, NDUFAF3, NDUFAF4, NDUFAF5, NDUFAF6, NDUFAF7, NDUFB6, NDUFS1, NDUFS2, NDUFS3, NDUFS4, NDUFS5, NDUFS6, NDUFS7, NDUFS8, NDUFV1, NDUFV2, NDUFV3, TIMMDC1, TMEM126B, TMEM186.
- NDUFB5 is functionally linked, without direction, to [same complex] NDUFA1, NDUFA10, NDUFA11, NDUFA13, NDUFA2, NDUFA3, NDUFA5, NDUFA6, NDUFA7, NDUFA8, NDUFAB1, NDUFB1, NDUFB10, NDUFB11, NDUFB2, NDUFB3, NDUFB4, NDUFB7, NDUFB8, NDUFB9, NDUFC1, NDUFC2.